Organism: Oryza sativa

Steps in order:

(1) Conversion of L-Val to KIV
2OG + L-Val -> KIV + L-Glu
Takes place in: mitochondrial matrix
Catalyst: Branched-chain amino acid aminotransferase (LOC_Os03g12890), branched-chain-amino-acid:2-oxoglutarate transaminase activity (EC 2.6.1.42)
L-valine is converted to 2-keto-isovalerate by enzymatic activity of branched-chain amino acid aminotransferase.
Where:
  2OG = 2-oxoglutarate(2-)
  L-Val = L-valine zwitterion
  KIV = 3-methyl-2-oxobutanoate
  L-Glu = L-glutamate(1-)
Followed by: step 2

(2) Conversion of KIV to ISB-CoA
CoA-SH + KIV + NAD+ -> CO2 + ISB-CoA + NADH
Takes place in: mitochondrial matrix
Catalyst: 2-oxoisovalerate dehydrogenase, obsolete branched-chain alpha-keto acid dehydrogenase activity (EC 1.2.1.25)
Where:
  CoA-SH = coenzyme A(4-)
  ISB-CoA = isobutyryl-CoA(4-)
  2-oxoisovalerate dehydrogenase = complex of 2-oxoisovalerate dehydrogenase alpha subunit (Os12g0183100), Branched-chain alpha-keto acid decarboxylase E1 beta subunit (Os07g0170100)
Followed by: step 3

(3) Conversion of ISB-CoA to MACR-CoA
FAD + ISB-CoA -> FADH2 + MACR-CoA
Takes place in: mitochondrial matrix
Catalyst: Isovaleryl-CoA dehydrogenase (Os05g0125500), 3-methylbutanoyl-CoA dehydrogenase activity (EC 1.3.8.4)
Where:
  MACR-CoA = methacrylyl-CoA(4-)
Followed by: step 4

(4) Conversion of MACR-CoA to 3-hydroxy-isobutyryl-CoA
H2O + MACR-CoA -> 3-hydroxy-isobutyryl-CoA
Takes place in: mitochondrial matrix
Catalyst: enoyl-CoA hydratase (Os02g0654100), enoyl-CoA hydratase activity (EC 4.2.1.17)
Where:
  3-hydroxy-isobutyryl-CoA = 3-hydroxy-2-methylpropanoyl-CoA
Followed by: step 5

(5) Conversion of 3-hydroxy-isobutyryl-CoA to 3-hydroxy-isobutyrate
H2O + 3-hydroxy-isobutyryl-CoA -> 3-hydroxy-isobutyrate + CoA-SH
Takes place in: mitochondrial matrix
Catalyst: Hydroxyisobutyryl-CoA hydrolase (Os10g0552900), 3-hydroxyisobutyryl-CoA hydrolase activity (EC 3.1.2.4)
Where:
  3-hydroxy-isobutyrate = 3-hydroxyisobutyric acid
Followed by: step 6

(6) Conversion of 3-hydroxy-isobutyrate to methylmalonate-semialdehyde
3-hydroxy-isobutyrate + NAD+ -> NADH + methylmalonate-semialdehyde
Takes place in: mitochondrial matrix
Catalyst: 3-hydroxyisobutyrate dehydrogenase (Os06g0677400) [mitochondrial inner membrane], 3-hydroxyisobutyrate dehydrogenase activity (EC 1.1.1.31)
Where:
  methylmalonate-semialdehyde = (S)-methylmalonate semialdehyde
Followed by: step 7

(7) Conversion of methylmalonate-semialdehyde to Propionyl-CoA
methylmalonate-semialdehyde + CoA-SH + NAD+ -> PROP-CoA + CO2 + NADH
Takes place in: mitochondrial matrix
Catalyst: Methylmalonate-semialdehyde dehydrogenase (Os07g0188800), methylmalonate-semialdehyde dehydrogenase (acylating, NAD+) activity (EC 1.2.1.27)
Where:
  PROP-CoA = propionyl-CoA(4-)

Members (8): LOC_Os03g12890, Os02g0654100, Os05g0125500, Os06g0677400, Os07g0170100, Os07g0188800, Os10g0552900, Os12g0183100

Pathway: Valine degradation
Plant Reactome R-OSA-1119479; GO: L-valine catabolic process (GO:0006574)

Part of: Amino acid catabolism

Valine catabolism shares common initial steps in leucine and isoleucine catabolism. First, branched-chain 2-oxoacids are synthesized by aminotransferases. Various isoforms of aminotransferases have been identifies in rice and arabidopsis localized in different subcellular compartments. Mitochondrial isoform is involved in catalysis of this step. The oxidative decarboxylation of α-ketoacids producing acyl-CoAs is catalyzed by the branched-chain α-ketoacid dehydrogenase complex, which is functionally and structurally similar to pyruvate dehydrogenase and 2-oxoglutarate dehydrogenase (Hildebrandt et al., 2015). Subsequently, isovaleryl-CoA dehydrogenase oxidizes isovaleryl-CoA derived from leucine catabolism, but also 2-methylbutanoyl-CoA and 2-methylpropanoly-CoA from isoleucine and valine degradation (Däschner et al., 2001; Hildebrandt et al., 2015). enoyl-CoAs are converted to hydroxyacyl-CoAs by enoyl-CoA hydratase. 3-Hydroxyisobutyryl-CoA is hydrolyzed to 3-hydroxyisobutyrate followed by an oxidation step. At final step, methylmalonate-semialdehyde dehydrogenase catalyzes the oxidative decarboxylation of methylmalonate semialdehyde yielding propionyl-CoA. Branched-chain amino acid catabolism is very complex and all further steps are not well know in plants. It is still a matter of debate whether the entire BCAA degradation pathway is localized in the mitochondria (Binder, 2010; Kochevenko et al., 2012). Some reaction steps are also required for peroxisomal fatty acid β oxidation, and localization of the involved enzyme isoforms is unclear (Hildebrandt et al., 2015).
Data source: RiceCyc
Evidence (PubMed): 16429260, 11402190, 26384576, 28705827, 22303262, 22226341